forkhead box protein L
KEGG ortholog K09405
Symbol: FOXL

## Pathways
* map04900 (map04900)

## Diseases
* Premature ovarian failure (H00627)
* Blepharophimosis-ptosis-epicanthus inversus syndrome (H00826)
* Otosclerosis (H02828)

## Functional classification
* KEGG Orthology (KO) > Brite Hierarchies > Protein families: genetic information processing > Transcription factors
* Transcription factors > Eukaryotic type > Helix-turn-helix > Fork head/winged helix other regulators

## Genes in model organisms
* Homo sapiens (human): FOXL1, FOXL2
* Mus musculus (house mouse): Foxl1, Foxl2
* Rattus norvegicus (rat): Foxl2, Foxl1
* Danio rerio (zebrafish): foxl2l, foxl2b, foxl1, foxl2a

## References
* Madison BB et al. FoxF1 and FoxL1 link hedgehog signaling and the control of epithelial proliferation in the developing stomach and intestine. J Biol Chem 284:5936-44 (2009) doi:10.1074/jbc.M808103200
* Kim SY et al. Foxl2, a forkhead transcription factor, modulates nonclassical activity of the estrogen receptor-alpha. Endocrinology 150:5085-93 (2009) doi:10.1210/en.2009-0313
